Increased, serotonin transporter activity leads to Increased, intracellular serotonin
Key event relationship 1524, AOP-Wiki
Upstream event: Increased, serotonin transporter activity
Downstream event: Increased, intracellular serotonin

Part of:
- Serotonin transporter activation to seizure (AOP 223)
- Serotonin transporter activation to depression (AOP 224)
- Serotonin transporter activation to agitation (AOP 225)